Curated chemical-gene interactions, Comparative Toxicogenomics Database
Organism: Xenopus tropicalis

Effects on cell and tissue processes:
- the compound affects developmental process, in Embryo, Nonmammalian (PMID 26701863)

Compound: tributyl phosphate (MeSH C009524)
